Probable pyridoxal 5'-phosphate synthase subunit PDX2 (PDX2, UniProt Q8LAD0)

Organism: Arabidopsis thaliana
EC: 4.3.3.6; 3.5.1.2

Function
Catalyzes the hydrolysis of glutamine to glutamate and ammonia as part of the biosynthesis of pyridoxal 5'-phosphate. The resulting ammonia molecule is channeled to the active site of PDX1. Involved in the indirect resistance to singlet oxygen-generating photosensitizers.

Reactions catalysed
L-Glutamine + Water <=> L-Glutamic acid + Ammonium